Reaction: Thiamin + Pyridine <-> Heteropyrithiamine + 5-(2-Hydroxyethyl)-4-methylthiazole (SABIO-RK)